Lomustine
KEGG compound C07079
Also called: 1-(2-Chloroethyl)-3-cyclohexyl-1-nitrosourea

[Properties]
- Formula: C9H16ClN3O2
- Exact mass: 233.0931
- Mol weight: 233.69

[Comment]
- Same as: D00363

[Cross-references]
- CAS: 13010-47-4
- PubChem: 9290
